A KEGG ortholog group

Diseases:
* Primary microcephaly (H00269)

Functional classification:
* KEGG Orthology (KO) > Brite Hierarchies > Protein families: genetic information processing > Transcription factors
* Transcription factors > Eukaryotic type > Zinc finger > Cys2His2 others

The ortholog described above: zinc finger protein 335
KEGG ortholog K24371
Symbol: ZNF335

Genes in model organisms:
* Homo sapiens (human): ZNF335
* Mus musculus (house mouse): Zfp335
* Rattus norvegicus (rat): Zfp335
* Danio rerio (zebrafish): znf335

References:
* Mahajan MA et al. NRC-interacting factor 1 is a novel cotransducer that interacts with and regulates the activity of the nuclear hormone receptor coactivator NRC. Mol Cell Biol 22:6883-94 (2002) doi:10.1128/mcb.22.19.6883-6894.2002
